# Operon: Mannose Uptake Inactivation (SMP0002194, PW002262)

Organism: Escherichia coli
Category: Protein Pathway / Gene Regulatory; Transport/Degradation; Cellular Response

## Description
The manXYZ operon in E. coli contains three genes that encode for different components of the sugar phosphotransferase system (PTS system) enzyme II. This enzyme is involved specifcally in the transport of mannose. This operon can be inhibited by the DNA-binding transcriptional repressor Mlc, which binds to the regulatory region of the operon, preventing its transcription. It can also be inhibited by the DNA-binding transcriptional dual regulator Cra, which forms a complex with DNA to prevent transcription. However, if beta-D-fructofuranose 1-phosphate is present, it will bind to Cra and prevent it from binding to the DNA, allowing the genes to be transcribed. The final inhibitor of the manXYZ operon is the N-acetylglucosamine repressor NagC, which also binds to DNA to inhibit transcription of the operon. However, similar to Cra, it can be bound by N-acetyl-D-glucosamine 6-phosphate, which prevents it from binding to the DNA, and stops the inhibition of the operon. The first gene in the operon, manX, encodes the PTS system mannose-specific EIIAB component protein with an A and B domain that are linked. The protein is a dimer in the cell, and is found in the inner membrane of the bacteria, as it is a protein that allows mannose to enter the cell. The second gene, manY, encodes the mannose permease IIC component, which is found in the cell's inner membrane as part of the permease complex. The protein products of manX and manY are required for lambda phage infection of the cell, as they likely form the pore that allows for its DNA to penetrate the cell. The final gene, manZ, encodes the mannose permease IID component. This protein is found in the cell's inner membrane along with the other two components, and is responsible for forming the transmembrane channel, along with the ManY protein.

## Proteins
Protein mlc (mlc, P50456); N-acetylglucosamine repressor (nagC, P0AF20)

## Steps
1. N-acetylglucosamine repressor (nagC) + Protein mlc (mlc) => NagC DNA-binding transcriptional dual regulator (nagC, mlc)

## References
PMID 1848637, PMID 15520470, PMID 2951378, PMID 9097040, PMID 9278503, PMID 2198273, PMID 1851954, PMID 1630901, PMID 7766024, PMID 9097039, PMID 2668691, PMID 2190615, PMID 8905232